Organism: Mus musculus

Receptors in cell-cell communication lists:
Itga3+Itgb1: listed by Baccin 2020; ecm ligand; curators' verdict: correct; PMID 16988024

Ligand: Lam|Lama5|Lamc2